Phosphatidylcholine:ceramide cholinephosphotransferase 3 (gene SLS3, UniProt B3A0M1, HMDBP12092); also called TbSLS3, Ethanolamine-phosphorylceramide synthase, Sphingolipid synthase, Sphingomyelin synthase, EPC synthase, SM synthase

Organism: Trypanosoma brucei brucei
EC: 2.7.8.-, 2.7.8.27
Specific function: Bidirectional lipid cholinephosphotransferase capable of converting phosphatidylcholine (PC) and ceramide to sphingomyelin (SM) and diacylglycerol (DAG) and vice versa. Direction is dependent on the relative concentrations of DAG and ceramide as phosphocholine acceptors. Directly and specifically recognizes the choline head group on the substrate. Also requires two fatty chains on the choline-P donor molecule in order to be recognized efficiently as a substrate. Does not function strictly as a SM synthase. Essential for viability of the pathogenic bloodstream stage of this human protozoan parasite and, consequently, can be considered as potential drug target.
Domains: PAP2_C (PF14360)

Associated metabolites
Diacylglycerol

Gene Ontology
Biological process: sphingolipid metabolic process
Cellular component: integral to membrane
Molecular function: kinase activity; sphingomyelin synthase activity

References
PMID 20457606, PMID 18699867